Targets of MTH1
Saccharomyces cerevisiae S288C, Saccharomyces Genome Database

Regulator gene: YDR277C, Mth1p

Repressed targets (1):
- SUC2 (YIL162W), beta-fructofuranosidase SUC2: enzyme assay
